A KEGG ortholog group

## Reactions catalysed
- L-Leucyl-tRNA + L-Glutamyl-protein <=> tRNA(Leu) + L-Leucyl-L-glutamyl-protein (R11547)
- L-Leucyl-tRNA + L-Aspartyl-protein <=> tRNA(Leu) + L-Leucyl-L-aspartyl-protein (R11548)

## Functional classification
- KEGG Orthology (KO) > Not Included in Pathway or Brite > Unclassified: metabolism > Enzymes with EC numbers
- Enzymes > 2. Transferases > 2.3  Acyltransferases > 2.3.2  Aminoacyltransferases > 2.3.2.29  aspartate/glutamate leucyltransferase

Name of this ortholog: leucyl-tRNA---protein transferase
KEGG ortholog K21420
Symbol: bpt
EC: 2.3.2.29

## Genes in model organisms
- Pseudomonas aeruginosa PAO1: PA2618

## Cross-references
- COG: COG2935

## References
- Graciet E et al. Aminoacyl-transferases and the N-end rule pathway of prokaryotic/eukaryotic specificity in a human pathogen. Proc Natl Acad Sci U S A 103:3078-83 (2006) doi:10.1073/pnas.0511224103
